EC 3.1.3.16: protein-serine/threonine phosphatase (BRENDA) (part 6 of 30)
Reaction: [a protein]-serine/threonine phosphate + H2O = [a protein]-serine/threonine + phosphate

Substrates and products (continued):
- Ala-Arg-Thr-Cys-Arg-Ser-Gly-Ser(P)-Val-Tyr + H2O -> Ala-Arg-Thr-Cys-Arg-Ser-Gly-Ser-Val-Tyr + phosphate (best substrate); Mammalia [Cohen 1978]
- alpha-naphthyl phosphate + H2O -> alpha-naphthol + phosphate; Bos taurus [Chernoff 1984]
- ALSAGpSNEYLR + H2O -> ALSAGSNEYLR + phosphate; Homo sapiens [Wilkins 2014]
- ASQEPpSPAASA + H2O -> ASQEPSPAASA + phosphate; Homo sapiens [Wilkins 2014]
- beta-naphthyl phosphate + H2O -> beta-naphthol + phosphate; Bos taurus [Chernoff 1984]
- biotin-DGDFEEIPEE(P)YLQNH2 + H2O -> biotin-DGDFEEIPEEYLQNH2 + phosphate; Yarrowia lipolytica [Jolivet 1998]
- cAMP dependent protein kinase + H2O -> ?; Bos taurus [Blumenthal 1985]
- carrier protein-p53-phosphoserine + H2O -> carrier protein-p53-serine + phosphate; Oryctolagus cuniculus [Kochinyan 2007]
- carrier protein-PB1-phosphoserine + H2O -> carrier protein-PB1-serine + phosphate; Oryctolagus cuniculus [Kochinyan 2007]
- carrier protein-T3-phosphothreonine + H2O -> carrier protein-T3-threonine + phosphate; Homo sapiens, Oryctolagus cuniculus [Kochinyan 2007]
- carrier protein-T4-phosphothreonine + H2O -> carrier protein-T4-threonine + phosphate; Homo sapiens, Oryctolagus cuniculus [Kochinyan 2007]
- carrier protein-T5-phosphothreonine + H2O -> carrier protein-T5-threonine + phosphate; Oryctolagus cuniculus [Kochinyan 2007]
- chicken acidic leucine-rich epidermal growth factor-like domain-containing brain protein/neuroglycan C + H2O -> ? (the regulatory subunit of protein phosphatase 2A, B56beta, interacts with chicken acidic leucine-rich epidermal growth factor-like domain-containing brain protein/neuroglycan C (CALEB/NGC) and inhibits CALEB/NGC-mediated dendritic branching but not spine formation); Homo sapiens [Brandt 2008]
- DADEpYLPQQG + H2O -> DADEYLPQQG + phosphate; chicken anemia virus, chicken anemia virus VP2 [Peters 2002]
- DDApTVA + H2O -> DDATVA + phosphate; Homo sapiens [Wilkins 2014]
- DLDVPIPGRFDRRVS(P)VAAE + H2O -> DLDVPIPGRFDRRVSVAAE + phosphate; Bos taurus [Blumenthal 1985]
- DLDVPIPGRFDRRVSVAAE + H2O -> ? + phosphate (peptide sequence corresponding to the R11 subunit of cAMP-dependent protein kinase); Hymenolepis microstoma, Hymenolepis diminuta [Roberts 1997]
- DLDVPIPGRFDRRVY(P)VAAE + H2O -> DLDVPIPGRFDRRVYVAAE + phosphate; Bos taurus [Blumenthal 1985]
- DRRVS(P)VAAE + H2O -> DRRVSVAAE + phosphate; Bos taurus [Blumenthal 1985]
- DRVY(P)IHPFHL + H2O -> DRVYIHPFHL + phosphate; Bos taurus [Blumenthal 1985]
- ENDpTINASL + H2O -> ENDTINASL + phosphate; Homo sapiens [Wilkins 2014]
- ENDpYINASL + H2O -> ENDYINASL + phosphate; chicken anemia virus, chicken anemia virus VP2 [Peters 2002]
- ESEMEpTPSAIN + H2O -> ESEMETPSAIN + phosphate; Homo sapiens [Wilkins 2014]
- ETTYERW(pT)TITQRER + H2O -> ETTYERWTTITQRER + phosphate; Sulfolobus acidocaldarius [Reimann 2013]
- FDRRVS(P)VAAE + H2O -> FDRRVSVAAE + phosphate; Bos taurus [Blumenthal 1985]
- FLRT(P)SCG + H2O -> FLRTSCG + phosphate; Homo sapiens [Marley 1996]
- FLRTS(P)CG + H2O -> FLRTSCG + phosphate; Homo sapiens [Marley 1996]
- FLRTT(P)CG + H2O -> FLRTTCG + phosphate; Homo sapiens [Marley 1996]
- fluorotyrosine phosphate + H2O -> fluorotyrosine + phosphate; Bos taurus [Martin 1987]
- fructose-6-phosphate,2-kinase:fructose-2,6-bisphosphatase + H2O -> ? + phosphate; Rattus norvegicus [Nishimura 1995]
- FYDEEVDEMY(P)REAPIDKKGNFNY(P)VEFTR + H2O -> FYDEEVDEMYREAPIDKKGNFNYVEFTR + phosphate; Bos taurus [Blumenthal 1985]
- glycogen synthase + H2O -> glycogen synthase + phosphate; Homo sapiens [Kamibayashi 1992]
- glycogen synthase + H2O -> glycogen synthase + phosphate (serine-phosphorylated glycogen synthase); Rattus norvegicus [Begum 1991]
- glycogen synthase b + H2O -> glycogen synthase I + phosphate; Homo sapiens, Sus scrofa [Takeda 1985]
- glycogen synthase D + H2O -> glycogen synthase I + phosphate; Bos taurus [Nakai 1973]
- glycogen synthase D + H2O <=> glycogen synthase I + phosphate; Bos taurus [Nakai 1974]
- heavy meromyosin + H2O -> ?; Meleagris gallopavo [Pato 1985]
- histone + H2O -> histone + phosphate; Bos taurus [Nakai 1973]
- HSAPPpSPEEKD + H2O -> HSAPPSPEEKD + phosphate; Homo sapiens [Wilkins 2014]
- KR(pT)IRR + H2O -> KRTIRR + phosphate; Mycoplasmopsis synoviae, Mycoplasmopsis synoviae 53 [Menegatti 2015]
- KRpTIRR + H2O -> KRTIRR + phosphate; Rattus norvegicus, Mus musculus [Foley 2007, Yoo 2008, Traweger 2008]
- microtubulin + H2O -> ?; Rattus norvegicus [Miyamoto 1986]
- myelin basic phosphoprotein + H2O -> myelin basic protein + phosphate; Mus musculus, Rattus norvegicus [Yoo 2008]
- myelin basic protein + H2O -> ? + phosphate; Homo sapiens [Xie 2006]
- NFEDHpSAPPSP + H2O -> NFEDHSAPPSP + phosphate; Homo sapiens [Wilkins 2014]
- NIDAIRA(pS)LNIMSR + H2O -> NIDAIRASLNIMSR + phosphate; Sulfolobus acidocaldarius [Reimann 2013]
- NPCTEpTFTGTL + H2O -> NPCTETFTGTL + phosphate; Homo sapiens [Wilkins 2014]
- p-nitrophenyl phosphate + H2O -> 4-nitrophenol + phosphate; Rattus norvegicus, Solanum lycopersicum [de la Fuente van Bentem 2003]
- p-nitrophenyl phosphate + H2O -> p-nitrophenol + phosphate; Bos taurus, Lambdavirus lambda, Homo sapiens, Dictyostelium discoideum, Pseudomonas aeruginosa, Arabidopsis thaliana, Plasmodium falciparum, Zea mays, Trypanosoma brucei, Oryctolagus cuniculus, Saccharomyces cerevisiae, Tulipa gesneriana [Martin 1987, Zhou 1993, Barik 1993, Marley 1996, Hellstern 1997, Mukhopadhyay 1999, Huang 1998, Hanlon 1998, Kutuzov 1998, Dobson 1999, Zhao 2000, White 2001, Awotunde 2000, Chaudhuri 2001, Cheng 2001, Kochinyan 2007, Suhre 2006, Dai 2006, Azad 2006, Phee 2008]
- p-nitrophenyl phosphate + H2O -> p-nitrophenol + phosphate (very low activity); Drosophila melanogaster, Plasmodium falciparum [Szoor 2001, Dobson 2001, Lindenthal 2002]
- p38 + H2O -> ?; Drosophila melanogaster, Caenorhabditis elegans [Takeda 2009]
- p38 MAP kinase phosphoprotein -> ?; Homo sapiens [Yamaguchi 2006]
- peptide mGluR3 + H2O -> ?; Homo sapiens [Rogers 2006]
- Phe-Arg-Arg-Leu-Ser(P)-Ile-Ser + H2O -> Phe-Arg-Arg-Leu-Ser-Ile-Ser + phosphate (least effective substrate, corresponding to the alpha-subunit of protein phosphatase); Mammalia [Cohen 1978]
- phosphatidylinositol-(3,4,5)-triphosphate + H2O -> ? (the enzyme displays activity towards the D3 position of the phosphoinositide second messenger phosphatidylinositol (3,4,5)-triphosphate); Homo sapiens [Pulido 2008]
- phospho-D,L-tyrosine + H2O -> D,L-tyrosine + phosphate; Bos taurus [Martin 1987, Chernoff 1984]
- phospho-L-tyrosine + H2O -> L-tyrosine + phosphate; Bos taurus, Rattus norvegicus [Martin 1987, Ichikawa 2004]
- phospho-threonylpeptide + H2O -> threonylpeptide + phosphate; Homo sapiens [Yi 2008]
- phosphoangiotensin + H2O -> angiotensin + phosphate (phosphorylated at Tyr); Bos taurus [Blumenthal 1985]
- phosphocasein + H2O -> casein + phosphate; Bos taurus, Triticum aestivum, Oryctolagus cuniculus, Rattus norvegicus, Dictyostelium discoideum, Yarrowia lipolytica, Pseudomonas aeruginosa, Homo sapiens, Arabidopsis thaliana [Nakai 1973, Damuni 1987a, Polya 1988, Waelkens 1987a, Mumby 1980, Haddy 1994, Oh 1997, Hellstern 1997, Jolivet 1998, Mukhopadhyay 1999, Klumpp 1998, Huang 1998, Kutuzov 1998, Nakai 1974]
- phosphohistone + H2O -> histone + phosphate; Meleagris gallopavo, Oryctolagus cuniculus, Homo sapiens, Sus scrofa, Glycine max, Rattus norvegicus, Bos taurus, Psophocarpus tetragonolobus [Ballou 1986, Takeda 1985, Pato 1985, Usui 1988, Lin 1980, Imaoka 1978, Titanji 1977, Honkanen 1991, Kamibayashi 1992, Yokoyama 1996, Nagase 1997, Oh 1997, Huang 1998, Ganguly 1999]
- phosphohistone H1 + H2O -> histone H1 + phosphate; Glycine max [Lin 1980]
- phosphomyosin light chain + H2O -> myosin light chain + phosphate; Meleagris gallopavo, Oryctolagus cuniculus, Bos taurus [Ballou 1986, Blumenthal 1985, Pato 1985, Waelkens 1987a]
- phosphophosphorylase kinase + H2O -> phosphorylase kinase + phosphate (specific for alpha-subunit); Oryctolagus cuniculus, Rattus norvegicus, Drosophila melanogaster, Gallus gallus, Lambdavirus lambda, Neurospora crassa, Plasmodium falciparum [Ballou 1986, Lee 1985, Paris 1984, Hegardt 1986, Gergely 1986, Orgad 1987, Tung 1985, Kanayama 1985, Barik 1993, Szöör 1995, Dobson 1999]
- phosphoprotamine + H2O -> protamine + phosphate; Oryctolagus cuniculus, Rattus norvegicus [Ballou 1986, Titanji 1977]
- phosphoprotein + H2O -> protein + phosphate; Homo sapiens, Rattus norvegicus, Mus musculus, Oryctolagus cuniculus, Xenopus laevis, Neurospora crassa, Candida albicans, Saccharomyces cerevisiae, Arabidopsis thaliana [Chung 2007, El-Armouche 2006, Karlsson 2006, Hrabchak 2007, Belakavadi 2007, Kochinyan 2007, Baek 2007, Bos 2006, Terry 2006, Meiselbach 2006, Kitatani 2007, Hurley 2007, Ricotta 2008, Choi 2008, Cho 2007, Dimitropoulou 2007, Shah 2006, Stefansson 2008, Golden 2008a, Mourtada-Maarabouni 2008, Wang 2008a, Fan 2009, Sahin 2008, Li 2008, Moes 2008]
- phosphoprotein + H2O -> protein + phosphate; further papers [Wang 2008c]
- phosphoprotein K15F + H2O -> protein K15F + phosphate; Homo sapiens [Escargueil 2007]
- phosphoprotein R20A + H2O -> protein R20A + phosphate; Homo sapiens [Escargueil 2007]
- phosphoprotein RII + H2O -> protein RII + phosphate; Homo sapiens [Xie 2009]
- phosphoproteins + H2O -> proteins + phosphate; Pisum sativum, Meleagris gallopavo, Mammalia, Oryctolagus cuniculus, Bos taurus, Homo sapiens, Sus scrofa, Gallus gallus, Rattus norvegicus, Artemia sp., Canis lupus familiaris, Cavia porcellus, Cyberlindnera jadinii, Saccharomyces cerevisiae, Triticum aestivum, Drosophila melanogaster, Amylomyces rouxii, Glycine max, Lambdavirus lambda, Neurospora crassa, Busycotypus canaliculatus, Hymenolepis microstoma, Hymenolepis diminuta, Dictyostelium discoideum, Yarrowia lipolytica, Pseudomonas aeruginosa, Methanosarcina thermophila, Methanosarcina thermophila TM-1, Arabidopsis thaliana, Psophocarpus tetragonolobus, Plasmodium falciparum, Fusarium verticillioides, Fusarium verticillioides 7600 [Miernyk 1987, Ballou 1986, Lee 1985, Paris 1984, Klee 1985, Pallen 1985, Blumenthal 1985, Simonelli 1985, Takeda 1985, Hardesty 1985, Schlender 1985, Di Salvo 1985, Pato 1985, Hegardt 1986, Gergely 1986, Thoen 1986, Miyamoto 1986, Witters 1986, Thampy 1986, Mumby 1986, Pinna 1986, Mieskes 1986, Reed 1987, Damuni 1987a, Holzer 1987]

References:
[Nakai 1973] Nakai, C.; Thomas, J.A. Substrate specificity of glycogen synthase phosphatase from bovine heart: action on phosphorylase a and histone (1973), Biochem. Biophys. Res. Commun., 52, 530-536.
[Miernyk 1987] Miernyk, J.A.; Randall, D.D. Some properties of pea mitochondrial phospho-pyruvate dehydrogenase-phosphatase (1987), Plant Physiol., 83, 311-315.
[Ballou 1986] Ballou, L.M.; Fischer, E.H. Phosphoprotein phosphatases (1986), The Enzymes, 3rd Ed. (Boyer, P. D. , ed.), 17, 311-361.
[Lee 1985] Lee, E.Y.C.; Bai, G.; Deguzman, A.; Ganapathi, M.K.; Nemani, R.; Zheng, S.Y. Purification and properties of rabbit skeletal muscle protein phosphatases (1985), Adv. Protein Phosphatases, 1, 123-133.
[Paris 1984] Paris, H.; Ganapathi, M.K.; Silberman, S.R.; Aylward, J.H.; Lee, E.Y.C. Isolation and characterization of a high molecular weight protein phosphatase from rabbit skeletal muscle (1984), J. Biol. Chem., 259, 7510-7518.
[Klee 1985] Klee, C.B.; Krinks, M.H.; Manalan, A.S.; Draetta, G.F.; Newton, D.L. Control of calcineurin protein phosphatase activity (1985), Adv. Protein Phosphatases, 1, 135-146.
[Pallen 1985] Pallen, C.J.; Sharma, R.K.; Matsui, H.M.; Wang, J.H. Substrate specificity and metal activation of calcineurin (1985), Adv. Protein Phosphatases, 1, 147-162.
[Blumenthal 1985] Blumenthal, D.K.; Chan, C.P.; Takio, K.; Gallis, B.; Hansen, R.S.; Krebs, E.G. Substrate specificity of calmodulin-dependent protein phosphatases (1985), Adv. Protein Phosphatases, 1, 163-174.
[Simonelli 1985] Simonelli, P.F.; Li, H.G. Regulation of calmodulin-dependent phosphoprotein phosphatase (calcineurin) by synergistic action of Ca(II), calmodulin, and Mg(II) or transition metal ions (1985), Adv. Protein Phosphatases, 1, 175-190.
[Takeda 1985] Takeda, M.; Usui, H.; Imazu, M.; Imanoka, T.; Kinohara, N.; Tsukamoto, H.; Maeta, K. The interaction and function of subunits in protein phosphatase 2A from pig heart and human erythrocyte (1985), Adv. Protein Phosphatases, 1, 215-233.
[Hardesty 1985] Hardesty, B.; Kramer, G.; Kudlicki, W.; Chen, S.C.; Rose, D.; Zardeneta, G.; Fullilove, S. Heme-controlled eIF-2alpha kinase and protein phosphatase in reticulocytes: interaction with components of the membrane skeleton (1985), Adv. Protein Phosphatases, 1, 235-257.
[Schlender 1985] Schlender, K.K.; Wilson, S.E.; Thysseril, T.J.; Mellgren, R.L. Characterization of polycation-stimulated phosphoprotein phosphatase (1985), Adv. Protein Phosphatases, 1, 311-326.
[Di Salvo 1985] Di Salvo, J.; Gifford, D.; Kokkinakis, A. Properties and function of a bovine aortic polycation-modulated protein phosphatase (1985), Adv. Protein Phosphatases, 1, 327-345.
[Pato 1985] Pato, M.D. Properties of the smooth muscle phosphatase from turkey gizzard (1985), Adv. Protein Phosphatases, 1, 367-382.
[Hegardt 1986] Hegardt, F.G. Regulation of rat liver HMG-CoA reductase by reductase kinase and the cytosolic and microsomal protein phosphatases (1986), Adv. Protein Phosphatases, 3, 1-30.
[Gergely 1986] Gergely, P.; Erdody, F.; Bot, Y. Purification and regulation of protein phosphatases in latent and active forms (1986), Adv. Protein Phosphatases, 3, 49-72.
[Thoen 1986] Thoen, C.; van Hove, L.; Stegers, H. The function of phosphorylation-dephosphorylation in messenger ribonucleoprotein translation (1986), Adv. Protein Phosphatases, 3, 121-150.
[Miyamoto 1986] Miyamoto, E.; Goto, S.; Yamamoto, H.; Fukuyama, K.; Matsukado, Y. Endogenous substrates and distribution of calcineurin in rat brain (1986), Adv. Protein Phosphatases, 3, 187-200.
[Witters 1986] Witters, L.A. Protein kinases and phosphatases active on acetyl-CoA carboxylase (1986), Adv. Protein Phosphatases, 3, 201-224.
[Thampy 1986] Thampy, K.G.; Wakil, S.J. The role of protein phosphorylation in the regulation of acetyl-CoA carboxylase (1986), Adv. Protein Phosphatases, 3, 257-270.
[Mumby 1986] Mumby, M. The structure and function of cardiac protein phosphatases (1986), Adv. Protein Phosphatases, 3, 301-326.
[Pinna 1986] Pinna, L.A.; Agostinis, P.; Ferrari, S. Selectivity of protein kinases and protein phosphatases: a comparative analysis (1986), Adv. Protein Phosphatases, 3, 327-368.
[Mieskes 1986] Mieskes, G.; Thiel, G.; S๖ling, H.D. Protein phosphatases of the guinea pig parotid gland (1986), Adv. Protein Phosphatases, 3, 383-404.
[Reed 1987] Reed, L.J.; Damuni, Z. Mitochondrial protein phosphatases (1987), Adv. Protein Phosphatases, 4, 59-76.
[Damuni 1987a] Damuni, Z.; Reed, L.J. Purification and characterization of a divalent cation-independent, spermine-stimulated protein phosphatase from bovine kidney mitochondria (1987), J. Biol. Chem., 262, 5133-5138.
[Martin 1987] Martin, B.L.; Graves, D.J. The chemical mechanism of calcineurin: A model for phosphotyrosyl protein phosphatases (1987), Adv. Protein Phosphatases, 4, 95-125.
[Holzer 1987] Holzer, H. Phosphoprotein phosphohydrolase from yeast (1987), Adv. Protein Phosphatases, 4, 153-164.
[Polya 1988] Polya, G.M.; Haritou, M. Purification and characterization of two wheat-embryo protein phosphatases (1988), Biochem. J., 251, 357-363.
[Usui 1988] Usui, H.; Imazu, M.; Maeta, K.; Tsukamoto, H.; Azuma, K.; Takeda, M. Three distinct forms of type 2A protein phosphatase in human erythrocyte cytosol (1988), J. Biol. Chem., 263, 3752-3761.
[Waelkens 1987a] Waelkens, E.; Goris, P.A.; Merlevede, W. The polycation-stimulated protein phosphatases: regulation and specificity (1987), Adv. Enzyme Regul., 26, 241-270.
[Orgad 1987] Orgad, S.; Dudai, Y.; Cohen, P. The protein phosphatases of Drosophila melanogaster and their inhibitors (1987), Eur. J. Biochem., 164, 31-38.
[Tung 1985] Tung, H.Y.L.; Alemany, S.; Cohen, P. The protein phosphatases involved in cellular regulation. 2. Purification, subunit structure and properties of protein phosphatases-2A0, 2A1, and 2A2 from rabbit skeletal muscle (1985), Eur. J. Biochem., 148, 253-263.
[Kanayama 1985] Kanayama, K.; Wada, K.; Negami, A.; Yamamura, H.; Tanabe, T. Purification of protein phosphatase from hen oviduct (1985), FEBS Lett., 184, 78-81.
[Lin 1980] Lin, P.P.C Phosphoprotein phosphatase of soybean hypocotyls. Purification, properties, and substrate specificities (1980), Plant Physiol., 66, 368-374.
[Mumby 1980] Mumby, M.; Traugh, J.A. Multiple forms of phosphoprotein phosphatase from rabbit reticulocytes (1980), Biochim. Biophys. Acta, 611, 342-350.
[Imaoka 1978] Imaoka, T.; Imazu, M.; Ishida, N.; Takeda, M. Comparison of two forms of pig heart phosphoprotein phosphatase (1978), Biochim. Biophys. Acta, 523, 109-120.
[Titanji 1977] Titanji, V.P.K. Purification and properties of a phosphoprotein phosphatase from rat liver (1977), Biochim. Biophys. Acta, 481, 140-151.
[Cohen 1978] Cohen, P. The role of cyclic-AMP-dependent protein kinase in the regulation of glycogen metabolism in mammalian skeletal muscle (1978), Curr. Top. Cell. Regul., 14, 117-196.
[Chernoff 1984] Chernoff, J.; Seels, M.A.; Li, H.C. Characterization of phosphotyrosyl-protein phosphatase activity associated with calcineurin (1984), Biochem. Biophys. Res. Commun., 121, 141-148.
[Begum 1991] Begum, N.; Sussman, E.; Draznin, B. Differential effects of diabetes on adipocyte and liver phosphotyrosine and phosphosereine phosphatase activities (1991), Diabetes, 40, 1620-1629.
[Honkanen 1991] Honkanen, R.E.; Zwiller, J.; Daily, S.L.; Khatra, B.S.; Dukelow, M.; Boynton, A.L. Identification, purification, and characterization of a novel serine/threonine protein phosphatase from bovine brain (1991), J. Biol. Chem., 266, 6614-6619.
[Kamibayashi 1992] Kamibayashi, C.; Lickteig, R.L.; Estes, R.; Walter, G.; Mumby, M.C. Expression of a subunit of protein phosphatase 2A and characterization of its interaction with the catalytic and regulatory subunits (1992), J. Biol. Chem., 267, 21864-21872.
[Zhou 1993] Zhou, S.; Clemens, J.C.; Hakes, D.J.; Barford, D.; Dixon, J.E. Expression, purification, crystallization, and biochemical characterization of a recombinant protein phosphatase (1993), J. Biol. Chem., 268, 17754-17761.
[Barik 1993] Barik, S. Expression and biochemical properties of a protein serine/threonine phosphatase encoded by bacteriophage lambda (1993), Proc. Natl. Acad. Sci. USA, 90, 10633-10637.
[Haddy 1994] Haddy, A.; Rusnak, F. Overexpression and characterization of a recombinant form of rat calcineurin A (1994), Biochem. Biophys. Res. Commun., 200, 1221-1229.
[Nishimura 1995] Nishimura, M.; Uyeda, K. Purification and characterization of a novel xylulose 5-phosphate-activated protein phosphatase catalyzing dephosphorylation of fructose-6-phosphate,2-kinase:fructose-2,6-bisphosphatase (1995), J. Biol. Chem., 270, 26341-26346.
[Szöör 1995] Szöör, B.; Feher, Z.; Bako, E.; Erdödi, F.; Szabo, G.; Gergely, P.; Dombradi, V. Isolation and characterization of the catalytic subunit of protein phosphatase 2A from Neurospora crassa (1995), Comp. Biochem. Physiol. B, 112, 515-522.
[Yokoyama 1996] Yokoyama, N.; Kobayashi, T.; Tamura, S.; Sugiya, H. Purification and characterization of protein phosphatase 2C in rat parotid acinar cells: two forms of Mg2+-avtivated histone phosphatase and phosphorylation by cAMP-dependent protein kinase (1996), Arch. Biochem. Biophys., 331, 1-8.
[Marley 1996] Marley, A.E.; Sullivan, J.E.; Carling, D.; Abbott, W.M.; Smith, G.J.; Taylor, I.W.F.; Carey, F.; Beri, R.K. Biochemical characterization and deletion analysis of recombinant human protein phosphatase 2C (1996), Biochem. J., 320, 801-806.
[Roberts 1997] Roberts, H.C.; Sternberg, J.M.; Chappell, L.H. Characterization of calcineurin from Hymenolepis microstoma and H. diminuta and its interaction with cyclosporin A (1997), Parasitology, 114, 279-283.
[Nagase 1997] Nagase, T.; Murakami, T.; Nozaki, H.; Inoue, R.; Nishito, Y.; Tanabe, O.; Usui, H.; Takeda, M. Tissue and subcellular distributions, and characterization of rat brain protein phosphatase 2A containing a 72-kDa delta/B subunit (1997), J. Biochem., 122, 178-187.
[Oh 1997] Oh, J.S.; Hwang, I.S.; Choi, M.U. Purification and characterization of protein phosphatase 2C from rat liver (1997), J. Biochem. Mol. Biol., 30, 222-228.
[Hellstern 1997] Hellstern, S.; Dammann, H.; Husain, Q.; Mutzel, R. Overexpression, purification and characterization of Dictyostelium calcineurin A (1997), Res. Microbiol., 148, 335-343.
[Jolivet 1998] Jolivet, P.; Queiroz-Claret, C.; Bergeron, E.; Meunier, J.C. Characterization of an exocellular protein phosphatase with dual specificity from the yeast Yarrowia lipolytica (1998), Int. J. Biochem. Cell Biol., 30, 783-796.
[Mukhopadhyay 1999] Mukhopadhyay, S.; Kapatral, V.; Xu, W.; Chakrabarty, A.M. Characterization of a Hankๆs type serine/threonine kinase and serine/threonine phosphoprotein phosphatase in Pseudomonas aeruginosa (1999), J. Bacteriol., 181, 6615-6622.
[Klumpp 1998] Klumpp, S.; Selke, D.; Fischer, D.; Baumann, A.; Muller, F.; Thanos, S. Protein phosphatase type-2C isozymes present in vertebrate retinae: purification, characterization, and localization in photoreceptors (1998), J. Neurosci. Res., 51, 328-338.
[Huang 1998] Huang, X.; Honkanen, R.E. Molecular cloning, expression, and characterization of a novel human serine/threonine protein phosphatase PP7, that is homologous to Drosophila retinal degeneration C gene product (rdgC) (1998), J. Biol. Chem., 273, 1462-1468.
[Hanlon 1998] Hanlon, N.; Barford, D. Purification and crystallization of the CDL-associated protein phosphatase KAP expressed in Escherichia coli (1998), Protein Sci., 7, 508-511.
[Kutuzov 1998] Kutuzov, M.A.; Evans, D.E.; Andreeva, A.V. Expression and characterization of PP7, a novel plant protein Ser/Thr phosphatase distantly related to RdgC/PPEF and PP5 (1998), FEBS Lett., 440, 147-152.
[Ganguly 1999] Ganguly, S.; Singh, M. Purification and characterization of a protein phosphatase from winged bean (1999), Phytochemistry, 52, 239-246.
[Dobson 1999] Dobson, S.; May, T.; Berriman, M.; Del Vecchio, C.; Fairlamb, A.H.; Chakrabarti, D.; Barik, S. Characterization of protein Ser/Thr phosphatases of the malaria parasite, Plasmodium falciparum: inhibition of the parasitic calcineurin by cyclophilin-cyclosporin complex (1999), Mol. Biochem. Parasitol., 99, 167-181.
[Szoor 2001] Szoor, B.; Gross, S.; Alphey, L. Biochemical characterization of recombinant Drosophila type 1 serine/threonine protein phosphatase (PP1c) produced in Pichia pastoris (2001), Arch. Biochem. Biophys., 396, 213-218.
[Zhao 2000] Zhao, R.; Qi, Y.; Zhao, Z.J. FYVE-DSP1, a dual-specificity protein phosphatase containing an FYVE domain (2000), Biochem. Biophys. Res. Commun., 270, 222-229.
[White 2001] White, D.J.; Reiter, N.J.; Sikkink, R.A.; Yu, L.; Rusnak, F. Identification of the high affinity Mn2+ binding site of Bacteriophage l phosphoprotein phosphatase: effects of metal ligand mutations on electron paramagnetic resonance spectra and phosphatase activities (2001), Biochemistry, 40, 8918-8929.
[Awotunde 2000] Awotunde, O.S.; Sugajska, E.; Zolnierowicz, S.; Muszynska, G. Characterisation of two protein phosphatase 2A holoenzymes from maize seedlings (2000), Biochim. Biophys. Acta, 1480, 65-76.
[Chaudhuri 2001] Chaudhuri, M. Cloning and characterization of a novel serine/threonine protein phosphatase type 5 from Trypanosoma brucei (2001), Gene, 266, 1-13.
[Nakai 1974] Nakai, C.; Thomas, J.A. Properties of a phosphoprotein phosphatase from bovine heart with activity on glycogen synthase, phosphorylase, and histone (1974), J. Biol. Chem., 249, 6459-6467.
[Peters 2002] Peters, M.A.; Jackson, D.C.; Crabb, B.S.; Browning, G.F. Chicken anemia virus VP2 is a novel dual specificity protein phosphatase (2002), J. Biol. Chem., 277, 39566-39573.
[Dobson 2001] Dobson, S.; Bracchi, V.; Chakrabarti, D.; Barik, S. Characterization of a novel serine/threonine protein phosphatase (PfPPJ) from the malaria parasite, Plasmodium falciparum (2001), Mol. Biochem. Parasitol., 115, 29-39.
[Lindenthal 2002] Lindenthal, C.; Klinkert, M.Q. Identification and biochemical characterisation of a protein phosphatase 5 homologue from Plasmodium falciparum (2002), Mol. Biochem. Parasitol., 120, 257-268.
[Cheng 2001] Cheng, L.Y.; Wang, J.Z.; Gong, C.X.; Pei, J.J.; Zaidi, T.; Grundke-Iqbal, I.; Iqbal, K. Multiple forms of phosphatase from human brain: isolation and partial characterization of affi-gel blue nonbinding phosphatase activities (2001), Neurochem. Res., 26, 425-438.
[de la Fuente van Bentem 2003] de la Fuente van Bentem, S.; Vossen, J.H.; Vermeer, J.E.; de Vroomen, M.J.; Gadella, T.W., Jr.; Haring, M.A.; Cornelissen, B.J. The subcellular localization of plant protein phosphatase 5 isoforms is determined by alternative splicing (2003), Plant Physiol., 133, 702-712.
[Ichikawa 2004] Ichikawa, E.; Tsurusaki, Y.; Yamaguchi, M. Suppressive effect of regucalcin on protein phosphatase activity in the heart cytosol of normal and regucalcin transgenic rats (2004), Int. J. Mol. Med., 13, 289-293.
[Chung 2007] Chung, H.Y.; Cha, B.; Kim, H. Inhibition of serine-threonine protein phosphatases in monocyte chemoattractant protein-1 expression in Helicobacter pylori-stimulated gastric epithelial cells (2007), Ann. N. Y. Acad. Sci., 1095, 220-227.
[El-Armouche 2006] El-Armouche, A.; Bednorz, A.; Pamminger, T.; Ditz, D.; Didie, M.; Dobrev, D.; Eschenhagen, T. Role of calcineurin and protein phosphatase-2A in the regulation of phosphatase inhibitor-1 in cardiac myocytes (2006), Biochem. Biophys. Res. Commun., 346, 700-706.
[Escargueil 2007] Escargueil, A.E.; Larsen, A.K. Mitosis-specific MPM-2 phosphorylation of DNA topoisomerase IIalpha is regulated directly by protein phosphatase 2A (2007), Biochem. J., 403, 235-242.
[Karlsson 2006] Karlsson, M.; Mandl, M.; Keyse, S.M. Spatio-temporal regulation of mitogen-activated protein kinase (MAPK) signalling by protein phosphatases (2006), Biochem. Soc. Trans., 34, 842-845.
[Yamaguchi 2006] Yamaguchi, H.; Durell, S.R.; Feng, H.; Bai, Y.; Anderson, C.W.; Appella, E. Development of a substrate-based cyclic phosphopeptide inhibitor of protein phosphatase 2Cdelta, Wip1 (2006), Biochemistry, 45, 13193-13202.
[Hrabchak 2007] Hrabchak, C.; Henderson, H.; Varmuza, S. A testis specific isoform of endophilin B1, endophilin B1t, interacts specifically with protein phosphatase-1c gamma2 in mouse testis and is abnormally expressed in PP1c gamma null mice (2007), Biochemistry, 46, 4635-4644.
[Belakavadi 2007] Belakavadi, M.; Prabhakar, B.T.; Salimath, B.P. Purification and characterization of butyrate-induced protein phosphatase involved in apoptosis of Ehrlich ascites tumor cells (2007), Biochim. Biophys. Acta, 1770, 39-47.
[Xie 2006] Xie, X.J.; Xue, C.Z.; Huang, W.; Yu, D.Y.; Wei, Q. The beta12-beta13 loop is a key regulatory element for the activity and properties of the catalytic domain of protein phosphatase 1 and 2B (2006), Biol. Chem., 387, 1461-1467.
[Kochinyan 2007] Kochinyan, S.; Sun, L.; Ghosh, I.; Barshevsky, T.; Xu, J.; Xu, M.Q. Use of intein-mediated phosphoprotein arrays to study substrate specificity of protein phosphatases (2007), Biotechniques, 42, 63-69.
[Baek 2007] Baek, S.; Seeling, J.M. Identification of a novel conserved mixed-isoform B56 regulatory subunit and spatiotemporal regulation of protein phosphatase 2A during Xenopus laevis development (2007), BMC Dev. Biol., 7, 139.
[Bos 2006] Bos, C.L.; Diks, S.H.; Hardwick, J.C.; Walburg, K.V.; Peppelenbosch, M.P.; Richel, D.J. Protein phosphatase 2A is required for mesalazine-dependent inhibition of Wnt/beta-catenin pathway activity (2006), Carcinogenesis, 27, 2371-2382.
[Terry 2006] Terry, M.; Walker, D.D.; Ferrari, M.B. Protein phosphatase activity is necessary for myofibrillogenesis (2006), Cell Biochem. Biophys., 45, 265-278.
[Meiselbach 2006] Meiselbach, H.; Sticht, H.; Enz, R. Structural analysis of the protein phosphatase 1 docking motif: molecular description of binding specificities identifies interacting proteins (2006), Chem. Biol., 13, 49-59.
[Suhre 2006] Suhre, M.H.; Wegele, H.; Wandinger, S.K. Expression, purification and refolding of the phosphatase domain of protein phosphatase 1 (Ppt1) from Saccharomyces cerevisiae (2006), Int. J. Biol. Macromol., 39, 23-28.
[Dai 2006] Dai, J.; Zhang, J.; Sun, Y.; Wu, Q.; Sun, L.; Ji, C.; Gu, S.; Feng, C.; Xie, Y.; Mao, Y. Characterization of a novel human protein phosphatase 2C family member, PP2Ckappa (2006), Int. J. Mol. Med., 17, 1117-1123.
[Azad 2006] Azad, M.A.; Sawa, Y.; Ishikawa, T.; Shibata, H. Purification and characterization of protein phosphatase 2A from petals of the tulip Tulipa gesnerina (2006), J. Biochem. Mol. Biol., 39, 671-676.
[Kitatani 2007] Kitatani, K.; Idkowiak-Baldys, J.; Hannun, Y.A. Mechanism of inhibition of sequestration of protein kinase C alpha/betaII by ceramide. Roles of ceramide-activated protein phosphatases and phosphorylation/dephosphorylation of protein kinase C alpha/betaII on threonine 638/641 (2007), J. Biol. Chem., 282, 20647-20656.
[Hurley 2007] Hurley, T.D.; Yang, J.; Zhang, L.; Goodwin, K.D.; Zou, Q.; Cortese, M.; Dunker, A.K.; DePaoli-Roach, A.A. Structural basis for regulation of protein phosphatase 1 by inhibitor-2 (2007), J. Biol. Chem., 282, 28874-28883.
[Ricotta 2008] Ricotta, D.; Hansen, J.; Preiss, C.; Teichert, D.; Hoening, S. Characterization of a protein phosphatase 2A holoenzyme (PP2A) that dephosphorylates the clathrin adaptors AP-1 and AP-2 (2008), J. Biol. Chem., 283, 5510-551.
[Rogers 2006] Rogers, J.P.; Beuscher, A.E.; Flajolet, M.; McAvoy, T.; Nairn, A.C.; Olson, A.J.; Greengard, P. Discovery of protein phosphatase 2C inhibitors by virtual screening (2006), J. Med. Chem., 49, 1658-1667.
[Choi 2008] Choi, Y.E.; Shim, W.B. Functional characterization of Fusarium verticillioides CPP1, a gene encoding a putative protein phosphatase 2A catalytic subunit (2008), Microbiology, 154, 326-336.
[Cho 2007] Cho, U.S.; Xu, W. Crystal structure of a protein phosphatase 2A heterotrimeric holoenzyme (2007), Nature, 445, 53-57.
[Foley 2007] Foley, T.D.; Petro, L.A.; Stredny, C.M.; Coppa, T.M. Oxidative inhibition of protein phosphatase 2A activity: role of catalytic subunit disulfides (2007), Neurochem. Res., 32, 1957-1964.
[Dimitropoulou 2007] Dimitropoulou, C.; West, L.; Field, M.B.; White, R.E.; Reddy, L.M.; Falck, J.R.; Imig, J.D. Protein phosphatase 2A and Ca2+-activated K+ channels contribute to 11,12-epoxyeicosatrienoic acid analog mediated mesenteric arterial relaxation (2007), Prostaglandins Other Lipid Mediat., 83, 50-61.
[Shah 2006] Shah, B.H.; Catt, K.J. Protein phosphatase 5 as a negative key regulator of Raf-1 activation (2006), Trends Endocrinol. Metab., 17, 382-384.
[Phee 2008] Phee, B.K.; Kim, J.I.; Shin, D.H.; Yoo, J.; Park, K.J.; Han, Y.J.; Kwon, Y.K.; Cho, M.H.; Jeon, J.S.; Bhoo, S.H.; Hahn, T.R. A novel protein phosphatase indirectly regulates phytochrome-interacting factor 3 via phytochrome (2008), Biochem. J., 415, 247-255.
[Stefansson 2008] Stefansson, B.; Ohama, T.; Daugherty, A.E.; Brautigan, D.L. Protein phosphatase 6 regulatory subunits composed of ankyrin repeat domains (2008), Biochemistry, 47, 1442-1451.
[Golden 2008a] Golden, T.; Aragon, I.V.; Rutland, B.; Tucker, J.A.; Shevde, L.A.; Samant, R.S.; Zhou, G.; Amable, L.; Skarra, D.; Honkanen, R.E. Elevated levels of Ser/Thr protein phosphatase 5 (PP5) in human breast cancer (2008), Biochim. Biophys. Acta, 1782, 259-270.
[Mourtada-Maarabouni 2008] Mourtada-Maarabouni, M.; Williams, G.T. Protein phosphatase 4 regulates apoptosis, proliferation and mutation rate of human cells (2008), Biochim. Biophys. Acta, 1783, 1490-1502.
[Wang 2008a] Wang, K.; Song, Y.; Chen, D.B.; Zheng, J. Protein phosphatase 3 differentially modulates vascular endothelial growth factor- and fibroblast growth factor 2-stimulated cell proliferation and signaling in ovine fetoplacental artery endothelial cells (2008), Biol. Reprod., 79, 704-710.
[Yi 2008] Yi, K.D.; Simpkins, J.W. Protein phosphatase 1, protein phosphatase 2A, and calcineurin play a role in estrogen-mediated neuroprotection (2008), Endocrinology, 149, 5235-5243.
[Brandt 2008] Brandt, N.; Franke, K.; Johannes, S.; Buck, F.; Harder, S.; Hassel, B.; Nitsch, R.; Schumacher, S. B56beta, a regulatory subunit of protein phosphatase 2A, interacts with CALEB/NGC and inhibits CALEB/NGC-mediated dendritic branching (2008), FASEB J., 22, 2521-2533.
[Pulido 2008] Pulido, R.; Hooft van Huijsduijnen, R. Protein tyrosine phosphatases: dual-specificity phosphatases in health and disease (2008), FEBS J., 275, 848-866.
[Fan 2009] Fan, J.; Wu, M.; Jiang, L.; Shen, S.H. A serine/threonine protein phosphatase-like protein, CaPTC8, from Candida albicans defines a new PPM subfamily (2009), Gene, 430, 64-76.
[Sahin 2008] Sahin, F.; Celik, H.A.; Aydin, H.H.; Oktem, G.; Omay, S.B.; Saydam, G. The interaction between taxoids and serine/threonine protein phosphatase activities during taxan-induced apoptosis of HL 60 leukemic cells (2008), Hematology, 13, 215-223.
[Xie 2009] Xie, X.J.; Huang, W.; Xue, C.Z.; Wei, Q. The nonconserved N-terminus of protein phosphatase 2B confers its properties to protein phosphatase 1 (2009), IUBMB Life, 61, 178-183.
[Yoo 2008] Yoo, S.J.; Jimenez, R.H.; Sanders, J.A.; Boylan, J.M.; Brautigan, D.L.; Gruppuso, P.A. The alpha4-containing form of protein phosphatase 2A in liver and hepatic cells (2008), J. Cell. Biochem., 105, 290-300.
[Li 2008] Li, Y.; Wei, H.; Hsieh, T.C.; Pallas, D.C. Cdc55p-mediated E4orf4 growth inhibition in Saccharomyces cerevisiae is mediated only in part via the catalytic subunit of protein phosphatase 2A (2008), J. Virol., 82, 3612-3623.
[Moes 2008] Moes, D.; Himmelbach, A.; Korte, A.; Haberer, G.; Grill, E. Nuclear localization of the mutant protein phosphatase abi1 is required for insensitivity towards ABA responses in Arabidopsis (2008), Plant J., 54, 806-819.
[Traweger 2008] Traweger, A.; Wiggin, G.; Taylor, L.; Tate, S.A.; Metalnikov, P.; Pawson, T. Protein phosphatase 1 regulates the phosphorylation state of the polarity scaffold Par-3 (2008), Proc. Natl. Acad. Sci. USA, 105, 10402-10407.
[Wang 2008c] Wang, B.; Zhang, P.; Wei, Q. Recent progress on the structure of Ser/Thr protein phosphatases (2008), Sci. China C Life Sci., 51, 487-494.
[Takeda 2009] Takeda, K.; Komuro, Y.; Hayakawa, T.; Oguchi, H.; Ishida, Y.; Murakami, S.; Noguchi, T.; Kinoshita, H.; Sekine, Y.; Iemura, S.; Natsume, T.; Ichijo, H. Mitochondrial phosphoglycerate mutase 5 uses alternate catalytic activity as a protein serine/threonine phosphatase to activate ASK1 (2009), Proc. Natl. Acad. Sci. USA, 106, 12301-12305.
[Reimann 2013] Reimann, J.; Esser, D.; Orell, A.; Amman, F.; Pham, T.K.; Noirel, J.; Lindas A.C.; Bernander, R.; Wright, P.C.; Siebers, B.; Albers, S.V. Archaeal signal transduction: impact of protein phosphatase deletions on cell size, motility, and energy metabolism in Sulfolobus acidocaldarius (2013), Mol. Cell. Proteomics, 12, 3908-3923.
[Wilkins 2014] Wilkins, J.; McConnell, C.; Tipton, P.; Hannink, M. A conserved motif mediates both multimer formation and allosteric activation of phosphoglycerate mutase 5 (2014), J. Biol. Chem., 289, 25137-25148 .
[Menegatti 2015] Menegatti, A.C.O.; Vernal, J.; Terenzi, H. The unique serine/threonine phosphatase from the minimal bacterium Mycoplasma synoviae biochemical characterization and metal dependence (2015), J. Biol. Inorg. Chem., 20, 61-75 .